Ortholog: uncharacterized protein
KEGG ortholog K09984

Functional classification:
KEGG Orthology (KO) > Not Included in Pathway or Brite > Poorly characterized > Function unknown

Genes in model organisms:
Pseudomonas aeruginosa PAO1: PA1849

Cross-references:
COG: COG3813
